# Chitotriosidase-1 (gene CHIT1, UniProt Q13231, HMDBP01031); also called Chitinase-1

Organism: Homo sapiens
Type: enzyme
EC: 3.2.1.14
Location: Lysosome; Secreted
General function: Involved in chitin binding
Specific function: Degrades chitin, chitotriose and chitobiose. May participate in the defense against nematodes and other pathogens. Isoform 3 has no enzymatic activity.
Domains: CBM_14 (PF01607), Glyco_hydro_18 (PF00704)

## Reactions
reaction R01206 (experimental data)
Chitin + Water = N-Acetyl-D-glucosaminide + Chitin (experimental data; R02334)

## Pathways
Amino sugar and nucleotide sugar metabolism (map00520); Amino Sugar Metabolism (SMP00045); G(M2)-Gangliosidosis: Variant B, Tay-sachs disease (SMP00534); Salla Disease/Infantile Sialic Acid Storage Disease (SMP00240); Sialuria or French Type Sialuria (SMP00216); Tay-Sachs Disease (SMP00390)

## Associated metabolites
Chitobiose; N-Acetyl-D-glucosamine; Chitin; Water; Isopropyl alcohol (PMID 17139284, 17016423)

## Gene Ontology
Biological process: response to bacterium; carbohydrate metabolic process; immune response; chitin catabolic process; polysaccharide catabolic process
Cellular component: extracellular region; extracellular space; lysosome
Component: extracellular region
Function: polysaccharide binding; cation binding; binding; catalytic activity; hydrolase activity; pattern binding; hydrolase activity, acting on glycosyl bonds; hydrolase activity, hydrolyzing o-glycosyl compounds; ion binding; chitinase activity; chitin binding
Molecular function: chitinase activity; endochitinase activity; chitin binding; cation binding
Process: chitin metabolic process; carbohydrate metabolic process; chitin catabolic process; metabolic process; aminoglycan catabolic process; primary metabolic process; polysaccharide metabolic process; polysaccharide catabolic process; aminoglycan metabolic process

## References
PMID 15489334, PMID 7592832, PMID 7836450, PMID 9748235, PMID 11960986, PMID 12639956, PMID 15664516, PMID 19725875